Pathway figure: Regulatory dynamics involving MADS-box genes during plant responses to nutrient deficiency
Paper: Roles of MADS-box transcription factors in plant responses to abiotic and biotic stresses. Na Liu, et al. Plant Commun. 2026 Apr 13;7(4). PMC13084090, F4

Caption: Regulatory dynamics involving MADS-box genes during plant responses to nutrient deficiency.In the NO3− signaling pathway, AGL8, AGL28, and AGL104 are significantly downregulated under nitrogen (N) starvation and induced by short-term NO₃− resupply, whereas AGL67 and MAF3 are strongly upregulated during N starvation and suppressed upon NO₃− resupply. ANR1/AtAGL44 is specifically regulated by N availability and controls lateral root growth in response to changes in external NO₃− supply. In rice, miR444 targets four ANR1-like homologs—OsMADS23, OsMADS27a, OsMADS27b, and OsMADS57—to modulate root development under nitrate signaling. AGL21 expression is markedly induced by nitrate deficiency during seed germination and may function as a regulator of nutrient stress responses. Under phosphate deprivation, TaMADS51, TaMADS4, TaMADS5, TaMADS6, and TaMADS18 are upregulated, whereas TaMADAGL2, TaMADWM31C, TaMADAGL17, and TaMADS14 are downregulated. TaMADS51 regulates phosphorus acquisition by modulating root system architecture. Collectively, TaMADS-box genes participate in phosphate-starvation responses (PSRs) by regulating ROS homeostasis, root development, PSR gene expression, and Pi uptake. −N, N starvation; ++N, N resupply
